Arabidopsis thaliana: enzymatic reactions outside pathways, EC 2.1

Source: AraCyc

Reactions:
- 2 S-adenosyl-L-methionine + dTDP-3-amino-4-dehydro-2,3,6-trideoxy-α-D-glucose => 2 S-adenosyl-L-homocysteine + dTDP-3-N,N-dimethylamino-4-oxo-2,3,6-trideoxy-α-D-glucose + 2 H+ (EC 2.1.1; RXN-13667)
   enzyme: dTDP-3-amino-4-oxo-2,3,6-trideoxy-α-D-glucose methyltransferase, encoded by AT4G20910.1; evidence: computational
- S-adenosyl-L-methionine + a 3,4-dihydroxy-5-all-trans-polyprenylbenzoate => a 3-methoxy-4-hydroxy-5-all-trans-polyprenylbenzoate + S-adenosyl-L-homocysteine + H+ (EC 2.1.1.114; RXN-11757)
   enzyme: polyprenyldihydroxybenzoate methyltransferase, encoded by COQ3 (AT2G30920.1)
   enzyme: polyprenyldihydroxybenzoate methyltransferase, encoded by AT1G66680.1; evidence: computational
- S-adenosyl-L-methionine + (2S)-eriodictyol => H+ + homoeriodictyol + S-adenosyl-L-homocysteine (EC 2.1.1; RXN-7753)
   enzyme: eriodictyol 3'-O-methyltransferase, encoded by AT4G26220.1; evidence: experimental, PMID 23416302
   enzyme: eriodictyol 3'-O-methyltransferase, encoded by AT4G26220.1; cofactors: Mg2+; evidence: experimental, PMID 23416302
- S-adenosyl-L-methionine + dimethylglycine => H+ + S-adenosyl-L-homocysteine + glycine betaine (EC 2.1.1.161; RXN-9680)
   enzyme: dimethylglycine N-methyltransferase, encoded by AT1G13860.1, AT2G03480.1, AT1G78240.1, AT5G04060.1, AT4G18030.1; evidence: computational
   enzyme: dimethylglycine-betaine methyltransferase, encoded by AT3G10200.2; evidence: computational
- S-adenosyl-L-methionine + an N6-L-threonylcarbamoyladenine37 in tRNA => an N6-methyl-threonylcarbamoyladenosine 37 in tRNA + S-adenosyl-L-homocysteine + H+ (EC 2.1.1; RXN0-7114)
   enzyme: AT4G28020.1, encoded by AT4G28020.1; evidence: computational
- S-adenosyl-L-methionine + 12-demethyl-elloramycin => elloramycin + S-adenosyl-L-homocysteine + H+ (EC 2.1.1; RXN-15402)
   enzyme: ElmD, encoded by AT4G02405.1, AT5G42760.2; evidence: computational
- 2 S-adenosyl-L-methionine + sarcosine => 2 S-adenosyl-L-homocysteine + glycine betaine + 2 H+ (EC 2.1.1.157; RXN-13405)
   enzyme: sarcosine/dimethylglycine N-methyltransferase, encoded by AT2G03480.1, AT1G78240.1, AT4G18030.1, AT1G13860.1, AT5G04060.1; evidence: computational
   enzyme: Sarcosine/dimethylglycine N-methyltransferase, encoded by AT3G10200.2; evidence: computational
- S-adenosyl-L-methionine + a jasmonate => S-adenosyl-L-homocysteine + a methyl jasmonate (EC 2.1.1.141; RXN-10768)
   enzyme: methyl jasmonate methylesterase, encoded by AT1G19640.1; Km S-adenosyl-L-methionine 6.3 µM, a jasmonate 38.5 µM; evidence: experimental, PMID 11287667
- 2 S-adenosyl-L-methionine + a cis,cis-delta19,31-C50:2-[acp] => a C52-α-meroacyl-[acp] + 2 S-adenosyl-L-homocysteine + 2 H+ (EC 2.1.1; RXN1G-45)
   enzyme: cis,cis-Δ19,31-C50:2-[acp] reductase, encoded by AT3G23460.1; evidence: computational
- S-adenosyl-L-methionine + a malonyl-[acp] => a malonyl-[acp] methyl ester + S-adenosyl-L-homocysteine (EC 2.1.1.197; RXN-11475)
   enzyme: malonyl-CoA O-methyltransferase, encoded by AT5G57280.1, AT1G22800.1; evidence: computational
- S-adenosyl-L-methionine + [glucuronoxylan] D-glucuronate => [glucuronoxylan] 4-O-methyl-D-glucuronate + S-adenosyl-L-homocysteine + H+ (EC 2.1.1.112; GLUCURONOXYLAN-4-O-METHYLTRANSFERASE-RXN)
   enzyme: glucuronoxylan 4-O-methyltransferase, encoded by AT1G67330.1, AT1G09610.1, AT1G27930.1, AT1G33800.1, AT1G71690.1, AT4G09990.1; evidence: computational
- S-adenosyl-L-methionine + a 2-methoxy-6-all-trans-polyprenyl-1,4-benzoquinol => a 6-methoxy-3-methyl-2-all-trans-polyprenyl-1,4-benzoquinol + S-adenosyl-L-homocysteine + H+ (EC 2.1.1.201; RXN-11754)
   enzyme: 2-methoxy-6-polyprenyl-1,4-benzoquinol methylase, encoded by AT5G57300.1; evidence: computational
- S-adenosyl-L-methionine + a 3-demethyubiquinol => an ubiquinol + S-adenosyl-L-homocysteine + H+ (EC 2.1.1.64; RXN-11758)
   enzyme: 3-demethylubiquinone-9 3-O-methyltransferase, encoded by AT1G66680.1; evidence: computational
   enzyme: 3-demethylubiquinol 3-O-methyltransferase, encoded by COQ3 (AT2G30920.1)
- 24-methylenelophenol + a demethylated methyl donor <=> episterol + a methylated methyl donor (EC 2.1.1; RXN-4181)
   enzyme: C4-demethylase, gene not recorded; evidence: author statement, curator inference, PMID 9927639
- S-adenosyl-L-methionine + dTDP-3-N-methylamino-4-oxo-2,3,6-trideoxy-α-D-glucose => S-adenosyl-L-homocysteine + dTDP-3-N,N-dimethylamino-4-oxo-2,3,6-trideoxy-α-D-glucose + H+ (EC 2.1.1; RXN-13658)
   enzyme: dTDP-3-N-methylamino-4-oxo-2,3,6-trideoxy-α-D-glucose N-methyltransferase, encoded by AT4G20910.1; evidence: computational
- S-adenosyl-L-methionine + a 3-(all-trans-polyprenyl)benzene-1,2-diol => a 2-methoxy-6-(all-trans-polyprenyl)phenol + S-adenosyl-L-homocysteine + H+ (EC 2.1.1.222; RXN-12160)
   enzyme: 2-polyprenyl-6-hydroxyphenyl methylase, encoded by AT1G66680.1; evidence: computational
   enzyme: 2-polyprenyl-6-hydroxyphenol methylase, encoded by COQ3 (AT2G30920.1)
- S-adenosyl-L-methionine + (-)-jasmonate => S-adenosyl-L-homocysteine + methyl jasmonate (EC 2.1.1.141; RXN1F-28)
   enzyme: methyl (-)-jasmonate methylesterase, encoded by AT1G19640.1; evidence: experimental, PMID 11287667
- 2 S-adenosyl-L-methionine + uroporphyrinogen-III => 2 S-adenosyl-L-homocysteine + precorrin-2 + H+ (EC 2.1.1.107; RXN-13403)
   enzyme: uroporphyrinogen-III C-methyltransferase, encoded by AT5G40850.1; evidence: computational
- 3 S-adenosyl-L-methionine + a 2-[(3S)-3-amino-3-carboxypropyl]-L-histidine-[translation elongation factor 2] => a diphthine-[translation elongation factor 2] + 3 S-adenosyl-L-homocysteine + 3 H+ (EC 2.1.1.98; RXN-14326)
   enzyme: diphthine synthase, encoded by AT4G31790.1; evidence: computational
- S-adenosyl-L-methionine + a demethylmenaquinol => a menaquinol + S-adenosyl-L-homocysteine + H+ (EC 2.1.1.163; RXN-11046)
   enzyme: demethylmenaquinone methyltransferase, encoded by AT1G16445.1, AT2G41040.1; evidence: computational
- S-adenosyl-L-methionine + zymosterol => H+ + S-adenosyl-L-homocysteine + fecosterol (EC 2.1.1.41; RXN3O-178)
   enzyme: sterol 24-C-methyltransferase, encoded by AT4G24805.1, AT1G31850.1, AT3G56080.1, AT1G24480.1, SMT1 (AT5G13710.1), AT3G01660.1, AT2G40280.1, AT4G19120.1, AT1G78140.1; evidence: computational
- S-adenosyl-L-methionine + demethylmenaquinol-7 => menaquinol-7 + S-adenosyl-L-homocysteine + H+ (EC 2.1.1.163; RXN-9191)
   enzyme: demethylmenaquinone methyltransferase, encoded by AT2G41040.1; evidence: computational
- S-adenosyl-L-methionine + cycloartenol => H+ + (24R)-24-methylcycloarta-25-en-3-β-ol + S-adenosyl-L-homocysteine (EC 2.1.1.142; 2.1.1.142-RXN)
   enzyme: cycloartenol 24-C-methyltransferase, encoded by SMT2 (AT1G20330.1); located in endoplasmic reticulum; evidence: computational
   enzyme: Cycloartenol 24-C-methyltransferase, encoded by SMT3 (AT1G76090.1); evidence: computational
- S-adenosyl-L-methionine + guanidinoacetate => H+ + S-adenosyl-L-homocysteine + creatine (EC 2.1.1.2; GUANIDINOACETATE-N-METHYLTRANSFERASE-RXN)
   enzyme: guanidinoacetate N-methyltransferase, encoded by AT5G65860.1; evidence: computational
- a 5-formiminotetrahydrofolate + L-glutamate <=> N-formimino-L-glutamate + a tetrahydrofolate (EC 2.1.2.5; GLUTAMATE-FORMIMINOTRANSFERASE-RXN)
   enzyme: glutamate formiminotransferase, encoded by AT2G20830.2; evidence: computational
- S-adenosyl-L-methionine + 3,4-dihydroxy-5-all-trans-hexaprenylbenzoate => H+ + S-adenosyl-L-homocysteine + 3-methoxy-4-hydroxy-5-all-trans-hexaprenylbenzoate (EC 2.1.1.114; 2.1.1.114-RXN)
   enzyme: hexaprenyldihydroxybenzoate methyltransferase, encoded by COQ3 (AT2G30920.1); evidence: experimental, PMID 9628017
- S-adenosyl-L-methionine + (2E,6E)-farnesoate => methyl (2E,6E)-farnesoate + S-adenosyl-L-homocysteine (EC 2.1.1.325; RXN-11587)
   enzyme: farnesoic acid carboxyl methyltransferase, encoded by AT3G44860.1; activated by Mn2+; inhibited by Fe2+, Fe3+, Ca2+, Na+, Cu2+, Zn2+; Km S-adenosyl-L-methionine 71 µM, a farnesoate 41 µM; evidence: experimental, PMID 16165084. Note: The enzyme accepts two alternative substrates for (2E,6E)-farnesoate (FA) in vitro, namely laurate (18+/- 6% of the level of activity with FA) and nerolate (28+/- 3% of the activity level with FA) [PMID 16165084].  The kcat for (2E,6E)-farnesoate is 0.004 +/- 0.0002 s^-1 [PMID 16165084].  This enzyme is active over a pH range of 7 to 9.5 [PMID 16165084]. It is not inhibited by 2.5 mM EDTA. The enzyme loses all of its activity if incubated at 50 °C for 30 min. It retains 50% of its maximum activity if incubated at 40 °C for 30 min, and 90% of its activity if incubated at 30 °C for 30 min [PMID 16165084].
   enzyme: farnesoate methyltransferase, encoded by AT5G37990.1, AT1G66720.1, AT1G66700.1, AT3G44840.1, AT1G66690.1, AT3G44870.1; evidence: computational
- S-adenosyl-L-methionine + 3'-O-demethyl-staurosporine => staurosporine + S-adenosyl-L-homocysteine + H+ (EC 2.1.1.139; 2.1.1.139-RXN)
   enzyme: 3'-demethylstaurosporine O-methyltransferase, encoded by AT2G45750.1, AT4G00750.1, AT2G43200.1, AT1G26850.1, AT4G29590.1, AT4G00740.1, AT1G33170.1; evidence: computational
- S-adenosyl-L-methionine + (2S)-eriodictyol => H+ + (2S)-hesperetin + S-adenosyl-L-homocysteine (EC 2.1.1; RXN-7754)
   enzyme: eriodictyol 4'-O-methyltransferase, encoded by AT4G26220.1; evidence: experimental, PMID 23416302
   enzyme: eriodictyol 4'-O-methyltransferase, encoded by AT4G26220.1; cofactors: Mg2+; evidence: experimental, PMID 23416302
- S-adenosyl-L-methionine + 2-nonaprenyl-6-hydroxyphenol <=> 2-methoxy-6-(all-trans-nonaprenyl)phenol + S-adenosyl-L-homocysteine (EC 2.1.1; RXNQT-4155)
   enzyme: nonaprenyldihydroxybenzoate methyltransferase, encoded by COQ3 (AT2G30920.1); evidence: author statement, PMID 9628017
- S-adenosyl-L-methionine + loganate => S-adenosyl-L-homocysteine + loganin (EC 2.1.1.50; LOGANATE-O-METHYLTRANSFERASE-RXN)
   enzyme: loganate O-methyltransferase, encoded by AT5G38100.1, AT1G68040.1, AT5G37970.1, AT5G38780.1, AT1G15125.1; evidence: computational
- S-adenosyl-L-methionine + trans-aconitate => (E)-2-(methoxycarbonylmethyl)butenedioate + S-adenosyl-L-homocysteine (EC 2.1.1.145; 2.1.1.145-RXN)
   enzyme: trans-aconitate 3-methyltransferase, encoded by AT3G61210.1, AT5G10830.1, AT2G41380.1, AT4G22530.1, AT1G55450.2, AT3G54150.1; evidence: computational
- S-adenosyl-L-methionine + a [release factor]-L-glutamine => a [release factor]-N5-methyl-L-glutamine + S-adenosyl-L-homocysteine + H+ (EC 2.1.1.297; RXN-14992)
   enzyme: AT5G64150.1, encoded by AT5G64150.1; evidence: computational
- 24-ethylidenelophenol + a demethylated methyl donor <=> avenasterol + a methylated methyl donor (EC 2.1.1; RXN-4208)
   enzyme: C4-methyltransferase, gene not recorded; evidence: author statement, curator inference, PMID 9927639
- S-adenosyl-L-methionine + dTDP-3-amino-4-dehydro-2,3,6-trideoxy-α-D-glucose => S-adenosyl-L-homocysteine + dTDP-3-N-methylamino-4-oxo-2,3,6-trideoxy-α-D-glucose + H+ (EC 2.1.1; RXN-13657)
   enzyme: dTDP-3-amino-4-oxo-2,3,6-trideoxy-α-D-glucose methyltransferase, encoded by AT4G20910.1; evidence: computational
- S-adenosyl-L-methionine + a 3'-hydroxyflavone => a 3'-methoxyflavone + S-adenosyl-L-homocysteine (EC 2.1.1.42; RXN-12617)
   enzyme: luteolin O-methyltransferase, encoded by OMT1 (AT5G54160.1); evidence: computational
- S-adenosyl-L-methionine + (S)-coclaurine => H+ + (S)-N-methylcoclaurine + S-adenosyl-L-homocysteine (EC 2.1.1.140; 2.1.1.140-RXN)
   enzyme: (S)-coclaurine-N-methyltransferase, encoded by AT4G33110.1, AT4G33120.1; evidence: computational
- S-adenosyl-L-methionine + a [calmodulin] L-lysine => a [calmodulin] N6-methyl-L-lysine + S-adenosyl-L-homocysteine + 2 H+ (EC 2.1.1.60; 2.1.1.60-RXN)
   enzyme: Calmodulin-lysine N-methyltransferase, encoded by AT1G63855.4; evidence: computational
   enzyme: calmodulin-lysine N-methyltransferase, encoded by AT5G44170.1, AT5G27400.1, AT5G49560.1, AT4G35987.1, AT2G26810.1; evidence: computational
